Organism: Serratia proteamaculans (strain 568)

Sub-pathway: 5-aminolevulinate from L-glutamyl-tRNA(Glu)
Step 1 of 2: Glutamyl-tRNA reductase, gene hemA (Spro_1989), UniProt A8GDA2, EC 1.2.1.70
  (S)-4-amino-5-oxopentanoate + tRNA(Glu) + NADP(+) = L-glutamyl-tRNA(Glu) + NADPH + H(+) [RHEA:12344]
  Evidence for the pathway: by sequence model
Step 2 of 2: Glutamate-1-semialdehyde 2,1-aminomutase, gene hemL (Spro_0781), UniProt A8G9U7, EC 5.4.3.8
  (S)-4-amino-5-oxopentanoate = 5-aminolevulinate [RHEA:14265]
  Cofactors: pyridoxal 5'-phosphate
  Location: Cytoplasm
  Evidence for the pathway: by sequence model

Sub-pathway: coproporphyrinogen-III from 5-aminolevulinate
Step 2 of 4: Porphobilinogen deaminase, gene hemC (Spro_0178), UniProt A8G848, EC 2.5.1.61
  4 porphobilinogen + H2O = hydroxymethylbilane + 4 NH4(+) [RHEA:13185]
  Cofactors: dipyrromethane
  Evidence for the pathway: by sequence model
Step 4 of 4: Uroporphyrinogen decarboxylase, gene hemE (Spro_0287), UniProt A8G8F7, EC 4.1.1.37
  uroporphyrinogen III + 4 H(+) = coproporphyrinogen III + 4 CO2 [RHEA:19865]
  Location: Cytoplasm
  Evidence for the pathway: by sequence model

Sub-pathway: protoporphyrinogen-IX from coproporphyrinogen-III (O2 route)
Step 1 of 1: Oxygen-dependent coproporphyrinogen-III oxidase, gene hemF (Spro_3464), UniProt A8GHH2, EC 1.3.3.3
  coproporphyrinogen III + O2 + 2 H(+) = protoporphyrinogen IX + 2 CO2 + 2 H2O [RHEA:18257]
  Cofactors: a divalent metal cation
  Location: Cytoplasm
  Function: Involved in the heme biosynthesis. Catalyzes the aerobic oxidative decarboxylation of propionate groups of rings A and B of coproporphyrinogen-III to yield the vinyl groups in protoporphyrinogen-IX.
  Evidence for the pathway: by sequence model

Pathway: protoporphyrin-IX biosynthesis (porphyrin-containing compound metabolism) in Serratia proteamaculans (strain 568).
